MNXR148072: 7,8-Dihydroxykynurenate:oxygen 8,8a-oxidoreductase (decyclizing)

Reaction: 7,8-dihydroxykynurenate (MNXM2094) + O2 (MNXM735438) = 5-(3-carboxy-3-oxoprop-1-en-1-yl)-4-hydroxy-6-oxo-1,6-dihydropyridine-2-carboxylate (MNXM733576)
Mass and charge balanced.
EC numbers: 1.13.11.10 (7,8-dihydroxykynurenate 8,8a-dioxygenase)

The same reaction in each source database:
- MetaCyc 1.13.11.10-RXN: dioxygen + 7,8-dihydroxykynurenate => 5-(3-carboxy-3-oxopropenyl)-4,6-dihydroxypyridine-2-carboxylate + H+
- ModelSEED rxn02329 (7,8-Dihydroxykynurenate:oxygen 8,8a-oxidoreductase (decyclizing); 7,8-dihydroxykynurenate 8,8a-dioxygenase; 7,8-dihydroxykynurenate 8,8alpha-dioxygenase; 7,8-dihydroxykynurenate oxygenase; 7,8-dihydroxykynurenate:oxygen 8,8a-oxidoreductase (decyclizing); R03253): O2 + 7,8-Dihydroxykynurenate = H+ + 5-(3'-Carboxy-3'-oxopropenyl)-4,6-dihydroxypicolinate
